tebuthiuron
Danio rerio, Comparative Toxicogenomics Database, MeSH C010346

Interactions in context:
- [Caffeine co-treated with imidacloprid co-treated with 2-hydroxyatrazine co-treated with hexazinone co-treated with tebuthiuron co-treated with Atrazine co-treated with Diuron co-treated with Estriol co-treated with bisphenol A] results in increased expression of CAT mRNA (PMID 29960196)
- [Caffeine co-treated with imidacloprid co-treated with 2-hydroxyatrazine co-treated with tebuthiuron co-treated with Diuron co-treated with bisphenol A] results in decreased expression of CAT mRNA (PMID 29960196)
- [Caffeine co-treated with imidacloprid co-treated with 2-hydroxyatrazine co-treated with hexazinone co-treated with tebuthiuron co-treated with Atrazine co-treated with Diuron co-treated with Estriol co-treated with bisphenol A] results in increased expression of CYP19A1B mRNA (PMID 29960196)
- [Caffeine co-treated with imidacloprid co-treated with 2-hydroxyatrazine co-treated with tebuthiuron co-treated with Diuron co-treated with bisphenol A] results in increased expression of CYP19A1B mRNA (PMID 29960196)
- [Caffeine co-treated with imidacloprid co-treated with 2-hydroxyatrazine co-treated with hexazinone co-treated with tebuthiuron co-treated with Atrazine co-treated with Diuron co-treated with Estriol co-treated with bisphenol A] results in increased expression of CYP1A mRNA (PMID 29960196)
- [Caffeine co-treated with imidacloprid co-treated with 2-hydroxyatrazine co-treated with tebuthiuron co-treated with Diuron co-treated with bisphenol A] results in increased expression of CYP1A mRNA (PMID 29960196)
